Text mining of the figure suggests these Homo sapiens genes: GLS, GAD2, GRM4, GRIA4

Caption: Potential neurotransmitter pathway affected by genetic 5‐HTT inactivation at PND8. Serotonin (5‐HT) is produced in the raphe nucleus and transported in vesicles to the axon terminals located in, among others, the prefrontal cortex (PFC). 5‐HT can be released from these vesicles into the synaptic space, where it can activate subtypes of receptors. 5‐HT2A, encoded by the Htr2a gene, is a Gq coupled 5‐HT receptor present on glutamatergic pyramidal cells in deep cortical layers (V and VI) (Vollenweider and Kometer 2010). Heterotrimeric G‐protein complexes are made up of alpha, beta and gamma (such as Gng3) subunits. RGS proteins, such as Rgs4, are able to deactivate G‐protein subunits (Neubig and Siderovski 2002). The most prominent pathway stimulated by the 5‐HT2A receptor is the diacylglycerol (DAG) and inositol 1,4,5‐trisphosphate (IP3) pathway (IP3‐DAG) (Wischhof and Koch 2015) which activates Protein kinase C (encoded by Prkcb). Studies have shown that 5‐HT2A receptor signaling is reduced in (adult) 5‐HTT−/− mice (gray dotted line) (Qu et al. 2005; Rioux et al. 1999). Upon activation, 5‐HT2A can trigger glutamate (GLU) release from the pyramidal cell (Vollenweider and Kometer 2010). GLU is synthesized by the conversion of glutamine (GLN) catalyzed by glutaminase (GLS) and packaged into synaptic vesicles by the vesicular glutamate transporters (VGLUTs; encoded by, among others, Slc17a7) (Rudy et al. 2015). Glutamic acid decarboxylases, encoded by Gad1 and Gad2, catalyze the synthesis of gamma‐aminobutyric acid (GABA) from glutamate (Fehr et al. 2003). Long distance transport of synaptic vesicles, containing synaptic vesicular proteins (e.g., synaptic vesicle glycoprotein 2B encoded by Sv2b (Morgans et al. 2009)), occurs by kinesin and dynein (encoded by, among others, Dynll1) in the microtubule‐rich axon and vesicles then travel through the actin‐rich cortex at the nerve terminal on a myosin motor (Schlager and Hoogenraad 2009). Synapsins (encoded by, among others, Syn2) regulate the release of neurotransmitters by preventing vesicles from migrating to the presynaptic membrane by binding synaptic vesicles to actin (Bahler et al. 1990). The SNARE complex, composed of three membrane‐associated proteins (encoded by, among others, Vamp2), mediates the fusion of vesicles with the presynaptic membrane (Waites and Garner 2011). Complexin (encoded by, among others, Cplx3) acts as a positive regulator of synaptic vesicle exocytosis and binds selectively to the neuronal SNARE complex (Hu et al. 2002). Extracellular GLU can activate a variety of receptors. Each receptor can activate its own signal transduction pathway inside the postsynaptic neuron. mGlu2 receptors, encoded by the Grm2 gene, are localized in the pre‐ and postsynaptic membrane (Gonzalez‐Maeso et al. 2008; Delille et al. 2013; Schoepp 2001). Activation of presynaptic mGlu2 receptors negatively modulates the release of glutamate by providing a feedback that prevents excessive glutamate release (Anwyl 1999; Scanziani et al. 1997) and regulates the release of other neurotransmitters (Cartmell and Schoepp 2000). Postsynaptic mGlu2 receptors can regulate neuronal excitability via the modulation of ion channels (Anwyl 1999). mGlu2 is a Gi/o coupled receptor that inhibits the adenylate cyclase (AC)—cyclic adenosine monophosphate (cAMP) pathway (Schoepp 2001) (presynaptic mGlu2) and can also activate the MAPK and PI3K‐AKT pathways (postsynaptic mGlu2) (Wischhof and Koch 2015; Niswender and Conn 2010). Studies have shown that mGlu2 can form a heterocomplex with the 5‐HT2A receptor (Fribourg et al. 2011; Gonzalez‐Maeso et al. 2008) (gray dotted line). mGlu4, encoded by Grm4, is an autoreceptor localized at the active zone of boutons which inhibits the AC—cAMP pathway (Corti et al. 2002; Nicoletti et al. 2011). AMPA receptor (encoded by, among others, Gria4) activation can result in sodium and calcium influx. The intracellular signaling pathways used by AMPA receptors are not fully understood. One potential pathway is PI3K‐dependent activation of MAPK (Perkinton et al. 1999). NMDA receptor (encoded by, among others, Grin2a) activation results in an increase in calcium influx, which in turn activates MAPK signaling‐related cascades (Haddad 2005). Glutamate receptor signaling might affect transcription of genes involved in synapse formation and neurite outgrowth. For example, NMDA receptor signaling can influence netrin 1 (Ntn1) gene expression, which is a diffusible protein involved in cell migration and axon guidance and linked to 5‐HT (Bonnin et al. 2007; Toriumi et al. 2012). In addition, 5‐HTT (encoded by Slc6a4) and the vesicular monoamine transporter (encoded by Slc18a2) are transiently expressed in glutamatergic pyramidal neurons in early postnatal development, suggesting that 5‐HT can be taken up by glutamatergic neurons and can be released upon activation (Lebrand et al. 1998; Chen et al. 2015). Several genes involved in vesicular transport and downstream signaling pathways shown in this network are downregulated in the 5‐HTT−/− rats, suggesting reduced synaptic transmission. 5‐HT, 5‐hydroxytryptamine
Paper: Genetic Inactivation of the Serotonin Transporter Dysregulates Expression of Neurotransmission Genes and Genome‐Wide DNA Methylation Levels in the Medial Prefrontal Cortex of Male Rats During Postnatal Development. Yvet Kroeze, et al. Dev Neurobiol. 2025 Jun 08;85(3). PMC12146603, F3
Pathway figure: Neurotransmitter pathway affected by genetic 5‐HTT inactivation at PND8
